Mir99a (MGI:MGI:2676912)
GO-CAM causal activity model. Organism: Mus musculus.

Annotated activities:
- Mir99a acts causally upstream of or within cellular response to leukemia inhibitory factor [expression pattern: PMID 20439489]
- Mir99a acts causally upstream of or within hematopoietic stem cell differentiation (occurs in bone marrow) [direct assay: PMID 20660734]
- Mir99a acts causally upstream of or within long-term synaptic potentiation [expression pattern: PMID 25858512]
- Mir99a acts causally upstream of or within ossification [direct assay: PMID 25751060]
- Mir99a acts causally upstream of or within cellular response to amino acid stimulus (occurs in liver) [direct assay: PMID 20548288]
- Mir99a acts causally upstream of or within cellular hyperosmotic salinity response [direct assay: PMID 17028171]
Other statements:
- Mir99a (located in postsynaptic density) [direct assay: PMID 22897173]